RGS12 (regulator of G-protein signaling 12)
Signalling relations curated in SPIKE. Organism: Homo sapiens.

Upstream: ATM regulates (effect not stated) RGS12 by phosphorylation [Matsuoka 2007, PMID 17525332]
Interacts with: RAPGEF4 (IP) [PMID 16713569]; BCR [PMID 15494376]; ITGB3 [PMID 12606711]; ITGB1 [PMID 12606711]; ITGB7 [PMID 12606711]